Operon: yehHI
Species: Escherichia coli K-12 MG1655
Database: RegulonDB 14.5
Location: 2197410-2203911, forward strand
Promoter sequences: the transcription start is the capital letter

Genes in order:
1. yehH (b4499)
2. yehI (b2118): DUF4132 domain-containing protein YehI

Transcription units:
- yehH, yehI. Weak evidence.
